Sla: innate immunity interactions
Curated in InnateDB. Organism: Mus musculus.

Stat4 interacts with Sla (transcriptional regulation; Sla dna). chromatin immunoprecipitation array, CD4-positive helper T cell, PMID 19710469